Organism: not recorded
EC: 2.4.2.27

Reactions catalysed
dTDP-L-dihydrostreptose + Streptidine 6-phosphate <=> dTDP + O-(1->4)-alpha-L-Dihydrostreptosyl-streptidine 6-phosphate

Enzyme or complex: Putative dTDP-dihydrostreptose--streptidine-6-phosphate dihydrostreptosyltransferase  (strH)